Reaction: a trypsin substrate + H2O = N-terminal L-alpha-amino-acid residue + C-terminal proteinogenic amino-acid residue
Mass and charge balanced.
Compounds:
- a trypsin substrate (MNXM1089851; metacycM:Trypsin-Substrates), C4H4N2O2*4, charge 0, SMILES [*]N[C@@H]([*])C(=O)N[C@@H]([*])C([*])=O
- H2O (WATER; mnx:WATER), H2O, charge 0, SMILES [H]O[H]
- N-terminal L-alpha-amino-acid residue (MNXM729029; chebi:78597), C2H4NO*2, charge 1, SMILES [*]C(=O)[C@H]([*])[NH3+]
- C-terminal proteinogenic amino-acid residue (MNXM729060; chebi:90782), C2H2NO2*2, charge -1, SMILES [*]N[C@@H]([*])C(=O)[O-]

The same reaction in each source database:
- MetaCyc: a trypsin substrate + H2O => a peptide + a peptide

Names: trypsin
EC numbers: 3.4.21.4 (trypsin)
Source identifiers: MetaCyc 3.4.21.4-RXN
MetaNetX MNXR151113
